Relations of Homo sapiens ZNF687 in Comparative Toxicogenomics Database, through Pathway Commons
This database curates links between chemicals and genes. Its gene-to-gene pairs are inferred by rule, often only because both genes are linked to the same chemical, so the cited papers may not show a direct effect.

ZNF687 has its state changed by OGA.
ZNF687 is affected by 17beta-estradiol [PMID 22574217]; CGP 52608 [PMID 28238834]; FR900359 [PMID 37730182]; N(alpha)-methyl-L-tryptophan [PMID 31054353]; acrylamide [PMID 32763439]; aristolochic acid A [PMID 33212167]; benzo[a]pyrene [PMID 27901495]; caffeine [PMID 35688186]; coumarin [PMID 35688186]; diazinon [PMID 22964155]; doxorubicin [PMID 29803840]; enzyme inhibitor [PMID 23301498]; hexadecanoic acid [PMID 28073184]; lead(0) [PMID 19921347]; paracetamol [PMID 26690555]; urethane [PMID 28818685].
ZNF687 is in a complex with RORA.